S-ribosylhomocysteine lyase
EC 4.4.1.21
Class: Lyases > Carbon-sulfur lyases > Carbon-sulfur lyases (only sub-subclass identified to date)
Systematic name: S-(5-deoxy-D-ribos-5-yl)-L-homocysteine L-homocysteine-lyase [(4S)-4,5-dihydroxypentan-2,3-dione-forming]
Also called: S-ribosylhomocysteinase; LuxS

Reaction
S-(5-deoxy-D-ribos-5-yl)-L-homocysteine = L-homocysteine + (4S)-4,5-dihydroxypentan-2,3-dione

Reactions in KEGG
S-Ribosyl-L-homocysteine <=> (S)-4,5-Dihydroxypentane-2,3-dione + L-Homocysteine (R01291)

Substrates
S-(5-deoxy-D-ribos-5-yl)-L-homocysteine

Products
L-homocysteine; (4S)-4,5-dihydroxypentane-2,3-dione

Pathways
Cysteine and methionine metabolism (map00270)
Metabolic pathways (map01100)

Comment
Contains Fe2+. The 4,5-dihydroxypentan-2,3-dione formed spontaneously cyclizes and combines with borate to form an autoinducer (AI-2) in the bacterial quorum-sensing mechanism, which is used by many bacteria to control gene expression in response to cell density [2].

Orthologs
S-ribosylhomocysteine lyase (luxS, K07173): E. coli luxS

History
EC 4.4.1.21 created 2004

References
Zhu J et al. S-Ribosylhomocysteinase (LuxS) is a mononuclear iron protein. Biochemistry 42:4717-26 (2003) PMID:12705835
Miller MB and Bassler BL. Quorum sensing in bacteria. Annu Rev Microbiol 55:165-99 (2001) PMID:11544353
